MNXR158444: HMR 1752

Reaction: (24S)-3alpha,7alpha,12alpha,24-tetrahydroxy-5beta-cholestan-26-oic acid [side 1] = (24S)-3alpha,7alpha,12alpha,24-tetrahydroxy-5beta-cholestan-26-oic acid [side 2]
Mass and charge balanced. Transport between compartments.
Compounds:
- (24S)-3alpha,7alpha,12alpha,24-tetrahydroxy-5beta-cholestan-26-oic acid (MNXM1104387; chebi:63820), C27H46O6, charge 0, SMILES CC(C(=O)O)[C@@H](O)CC[C@@H](C)[C@H]1CC[C@H]2[C@@H]3[C@H](O)C[C@@H]4C[C@H](O)CC[C@]4(C)[C@H]3C[C@H](O)[C@]12C

The same reaction in each source database:
- BiGG HMR_1752 (HMR 1752): TetraHCA [cytosol] = TetraHCA [mitochondrion]
